Reaction: H2O + L-Pyroglutamyl-beta-naphthylamide <-> 5-Oxo-L-proline + 2-Naphthylamine (SABIO-RK)

Streptococcus pyogenes: pyroglutamyl-peptidase I (EC 3.4.19.3). Source: One step purification and characterization of the pyrrolidone carboxyl peptidase of Streptococcus pyogenes over-expressed in Escherichia coli (PMID 1353731).
  - L-Pyroglutamyl-beta-naphthylamide + H2O => 2-Naphthylamine + 5-Oxo-L-proline; rate law Michaelis-Menten; recombinant; pH 7, 30 °C; Km(L-Pyroglutamyl-beta-naphthylamide) 0.00179 M, Vmax 0.0003467 mol s^-1 g^-1, concentration(L-Pyroglutamyl-beta-naphthylamide) 0.0001 to 0.002 M